formaldehyde oxidation II (glutathione-dependent)

Organism: Mus musculus
Source: MouseCyc (gene list; steps from MetaCyc)

Identifier: PWY-1801
Synonyms: formaldehyde oxidation II (GSH-dependent)
Pathway class: Formaldehyde Oxidation
Part of: superpathway of C1 compounds oxidation to CO2
Expected taxonomic range: Eukaryota; Bacteria
Key reactions: S-hydroxymethyl-glutathione dehydrogenase
References: PMID 8631716, 16567800, 1731906, 8892832, 1872853, 11173978, 7798140, 12196016, 11073907, 12904537

Summary (from the reference record of this pathway):
General Background

The detoxification of the highly toxic formaldehyde is a major biochemical necessity for most life forms. In the case of methylotrophic bacteria, formaldehyde is not just a toxic compound, but also a central intermediate. It has been suggested that the formaldehyde concentration in the cytoplasm of a methylotroph would rise to 100mM in less than 1 minute if formaldehyde consumption would stop [PMID 11073907]. Several different pathways for Formaldehyde Oxidation are known in bacteria, encoded by unrelated or distantly related genes.

About This Pathway

Perhaps the best characterized is the pathway involving NAD- and glutathione-dependent formaldehyde dehydrogenase (GSH-FDH) and S-formylglutathione hydrolase (FGH). GSH-FDH enzymes are a well studied class of the alcohol dehydrogenase protein family (class III ADH ) [PMID 1872853] that have been discovered in both prokaryotes and eukaryotes. Unlike many alcohol dehydrogenase enzymes, GSH-FDH do not exhibit appreciable activity with short aliphatic alcohols. Instead, GSH-FDH enzymes catalyze the NAD-dependent oxidation of long-chain alcohols or hydroxylated fatty acids. Specifically, S-hydroxymethylglutathione (HMGSH), an adduct formed spontaneously by glutathione (GSH) and formaldehyde (HCHO), is both the preferred in vitro and presumed in vivo substrate for GSHFDH enzymes. Even though it is formed spontaneously, in certain bacteria S-hydroxymethylglutathione production is accelerated by a dedicated enzyme, S-(hydroxymethyl)glutathione synthase [PMID 8631716, 8892832, 11173978, 12904537, 7798140, 12196016].

Reactions in order:
1. formaldehyde + glutathione => S-(hydroxymethyl)glutathione (EC 4.4.1.22; RXN-2961; spontaneous)
2. S-(hydroxymethyl)glutathione + NAD(P)+ => S-formylglutathione + NAD(P)H + H+ (EC 1.1.1.284; RXN-2962)
3. S-formylglutathione + H2O => H+ + formate + glutathione (EC 3.1.2.12; S-FORMYLGLUTATHIONE-HYDROLASE-RXN)

Genes (2): Esd, Adh5
